methyl parathion degradation

Source: MetaCyc pathway diagram

Processes:
1. H2O + methyl parathion => 2 H+ + 4-nitrophenol + dimethylthiophosphate
   catalysed by: Mpd

Identifier: PWY-5489
